# Enolase (gene ENO, UniProt Q5PEH4, HMDBP13122); also called 2-phospho-D-glycerate hydro-lyase, 2-phosphoglycerate dehydratase

Organism: Salmonella enterica subsp. enterica serovar Paratyphi A str. ATCC 9150
EC: 4.2.1.11
Specific function: Catalyzes the reversible conversion of 2-phosphoglycerate into phosphoenolpyruvate. It is essential for the degradation of carbohydrates via glycolysis.
Domains: Enolase_C (PF00113), Enolase_N (PF03952)

## Pathways
Biosynthesis of amino acids (map01230); Biosynthesis of secondary metabolites (map01110); Carbon metabolism (map01200); glycolysis; Glycolysis / Gluconeogenesis (map00010); Methane metabolism (map00680); Microbial metabolism in diverse environments (map01120); RNA degradation (map03018)

## Gene Ontology
Biological process: glycolysis
Cellular component: cell surface; extracellular region; phosphopyruvate hydratase complex
Molecular function: phosphopyruvate hydratase activity; magnesium ion binding

## References
PMID 15531882